NLRX1
Organism: Homo sapiens
Protein name: NLR family member X1

Ligands in cell-cell communication lists:
1. Polyethylene glycol: listed by MetaLinksDB; metabolite binding; score 563